Enzyme: ALPK1 (alpha kinase 1)
Species: Homo sapiens
Database: iPTMnet

Substrates (phosphorylation sites) (1):
- TIFA (TRAF interacting protein with forkhead associated domain): T9 (UniProt); PMID 22566686
